iSSON_1240: Arginine and Proline Metabolism
Organism: Shigella sonnei Ss046
39 reactions and 39 genes.

- N2-Acetyl-L-ornithine + H2O => Acetate + Ornithine in the cytosol. Acetylornithine deacetylase (EC 3.5.1.16, 3.5.1.14), encoded by argE. Rhea 15941, 15942; KEGG R00669; MetaNetX MNXR95377.
- H+ + Ornithine => CO2 + Putrescine in the cytosol. Ornithine Decarboxylase (EC 4.1.1.17), encoded by speC. Rhea 22964, 22967; KEGG R00670; MetaNetX MNXR102209.
- 2-Oxoglutarate + Putrescine => 4-Aminobutanal + L-Glutamate in the cytosol. Putrescine Transaminase (EC 2.6.1.29, 2.6.1.82), encoded by ygjG. Rhea 23817, 23819; KEGG R01155; MetaNetX MNXR103337.
- 4-Aminobutanal + H2O + NAD+ => 4-Aminobutanoate + 2 H+ + NADH in the cytosol. Aminobutyraldehyde dehydrogenase (EC 1.2.1.19, 1.2.1.3, 1.2.1.-), encoded by SSON_1693. Rhea 19108, 19105; KEGG R02549; MetaNetX MNXR95191.
- 4-Aminobutanoate + 2-Oxoglutarate => L-Glutamate + Succinic semialdehyde in the cytosol. 4-aminobutyrate transaminase (EC 2.6.1.19), encoded by gabT or puuE. Rhea 23353, 23352; KEGG R01648; MetaNetX MNXR95186.
- Acetyl-CoA + L-Glutamate => N-Acetyl-L-glutamate + CoA + H+ in the cytosol. N-acetylglutamate synthase (EC 2.3.1.1), encoded by argA. Rhea 24295, 24292; KEGG R00259; MetaNetX MNXR95259.
- N-Acetyl-L-glutamate + ATP => N-Acetyl-L-glutamyl 5-phosphate + ADP in the cytosol. Acetylglutamate kinase (EC 2.7.2.8), encoded by argB. Rhea 14632, 14631; KEGG R02649; MetaNetX MNXR95256.
- N-Acetyl-L-glutamate 5-semialdehyde + NADP+ + Phosphate <=> N-Acetyl-L-glutamyl 5-phosphate + H+ + NADPH in the cytosol. N-acetyl-g-glutamyl-phosphate reductase (EC 1.2.1.38), encoded by argC. Rhea 21590, 21591; KEGG R03443; MetaNetX MNXR95530.
- N2-Acetyl-L-ornithine + 2-Oxoglutarate <=> N-Acetyl-L-glutamate 5-semialdehyde + L-Glutamate in the cytosol. Acetylornithine transaminase (EC 2.6.1.11), encoded by cstC or argD. Rhea 18051, 18050; KEGG R02283; MetaNetX MNXR95388.
- N-Acetyl-L-glutamate 5-semialdehyde + H2O => Acetate + L-Glutamate 5-semialdehyde in the cytosol. N-acetylornithine deacetylase, encoded by argE. Rhea 30505, 30503; MetaNetX MNXR101860.
- L-Glutamate 5-semialdehyde => 1-Pyrroline-5-carboxylate + H2O + H+ in the cytosol. L-glutamate 5-semialdehyde dehydratase (spontaneous), spontaneous (no gene). Rhea 28237, 28234; KEGG R03314; MetaNetX MNXR99897.
- 1-Pyrroline-5-carboxylate + 2 H2O + NAD+ => L-Glutamate + H+ + NADH in the cytosol. 1-pyrroline-5-carboxylate dehydrogenase (EC 1.5.1.12, 1.2.1.88), encoded by putA. Rhea 16417, 16418; KEGG R00707; MetaNetX MNXR102301.
- ATP + L-Glutamate => ADP + L-Glutamate 5-phosphate in the cytosol. Glutamate 5-kinase (EC 2.7.2.11), encoded by proB. Rhea 14878, 14880; KEGG R00239; MetaNetX MNXR100277.
- L-Glutamate 5-phosphate + H+ + NADPH => L-Glutamate 5-semialdehyde + NADP+ + Phosphate in the cytosol. Glutamate-5-semialdehyde dehydrogenase (EC 1.2.1.41), encoded by proA. Rhea 19541, 19543; KEGG R03313; MetaNetX MNXR99896.
- 2-keto-4-methylthiobutyrate + L-Glutamate => 2-Oxoglutarate + L-Methionine in the cytosol. 2-keto-4-methylthiobutyrate transamination (EC 2.6.1.57, 2.6.1.5), encoded by tyrB. Rhea 25799, 25797; KEGG R07396; MetaNetX MNXR95923.
- 2-Oxoglutarate + N2-Succinyl-L-ornithine => L-Glutamate + N2-Succinyl-L-glutamate 5-semialdehyde in the cytosol. Succinylornithine transaminase (EC 2.6.1.81), encoded by cstC. Rhea 16954, 16953; KEGG R04217; MetaNetX MNXR104477.
- H2O + NAD+ + N2-Succinyl-L-glutamate 5-semialdehyde => 2 H+ + NADH + N2-Succinyl-L-glutamate in the cytosol. Succinylglutamic semialdehyde dehydrogenase (EC 1.2.1.71), encoded by astD. Rhea 10813, 10812; KEGG R05049; MetaNetX MNXR104368.
- H2O + N2-Succinyl-L-glutamate => L-Glutamate + Succinate in the cytosol. Succinylglutamate desuccinylase (EC 3.5.1.96), encoded by ydjS. Rhea 15170, 15172; KEGG R00411; MetaNetX MNXR104362.
- 1-Pyrroline-5-carboxylate + 2 H+ + NADPH => NADP+ + L-Proline in the cytosol. Pyrroline-5-carboxylate reductase (EC 1.5.1.2), encoded by proC. Rhea 14111, 14112; KEGG R01251; MetaNetX MNXR102302.
- FAD + L-Proline => 1-Pyrroline-5-carboxylate + FADH2 + H+ in the cytosol. Proline dehydrogenase (EC 1.5.-.-, 1.5.99.8), encoded by putA. Rhea 26124, 26127; KEGG R10507; MetaNetX MNXR103187.
- H+ + NADH + Succinic semialdehyde <=> Gamma-hydroxybutyrate + NAD+ in the cytosol. Gamma-hydroxybutyrate dehydrogenase (NADH) (EC 1.1.1.61), encoded by yihU. Rhea 23948, 23950; KEGG R01644; MetaNetX MNXR100140.
- H2O + NAD+ + Succinic semialdehyde => 2 H+ + NADH + Succinate in the cytosol. Succinate-semialdehyde dehydrogenase (NAD) (EC 1.2.1.16, 1.2.1.24), encoded by SSON_1603. Rhea 13218, 13219; KEGG R00713; MetaNetX MNXR104540.
- H2O + NADP+ + Succinic semialdehyde => 2 H+ + NADPH + Succinate in the cytosol. Succinate-semialdehyde dehydrogenase (NADP) (EC 1.2.1.79, 1.2.1.16), encoded by gabD or SSON_1603. Rhea 13216, 13215; KEGG R00714; MetaNetX MNXR104541.
- S-Adenosylmethioninamine + Putrescine => 5-Methylthioadenosine + H+ + Spermidine in the cytosol. Spermidine synthase (EC 2.5.1.16), encoded by speE. Rhea 12724, 12721; KEGG R01920; MetaNetX MNXR95860.
- 5-Methylthioadenosine + H2O => 5-Methylthio-D-ribose + Adenine in the cytosol. Methylthioadenosine nucleosidase (EC 3.2.2.9, 3.2.2.16), encoded by pfs. Rhea 13620, 13619; KEGG R01401; MetaNetX MNXR101744.
- ATP + Reduced glutathione + Spermidine => ADP + Glutathionylspermidine + H+ + Phosphate in the cytosol. Glutathionylspermidine synthetase (EC 6.3.1.8, 6.3.1.9), encoded by gsp. Rhea 21272, 21273; KEGG R01917; MetaNetX MNXR100438.
- Glutathionylspermidine + H2O => Reduced glutathione + Spermidine in the cytosol. Glutathionylspermidine amidase (EC 3.5.1.-, 3.5.1.78), encoded by gsp. Rhea 17175, 17173; KEGG R01918; MetaNetX MNXR100437.
- Carbamoyl phosphate + Ornithine <=> L-Citrulline + H+ + Phosphate in the cytosol. Ornithine carbamoyltransferase (EC 2.1.3.3), encoded by argI. Rhea 19514, 19516; KEGG R01398; MetaNetX MNXR102137.
- L-Aspartate + ATP + L-Citrulline => AMP + N(omega)-(L-Arginino)succinate + H+ + Diphosphate in the cytosol. Argininosuccinate synthase (EC 6.3.4.5), encoded by argG. Rhea 10933, 10935; KEGG R01954; MetaNetX MNXR138060.
- N(omega)-(L-Arginino)succinate <=> L-Arginine + Fumarate in the cytosol. Argininosuccinate lyase (EC 4.3.2.1), encoded by argH. Rhea 24021, 24020; KEGG R01086; MetaNetX MNXR138059.
- L-Arginine + H+ => Agmatine + CO2 in the cytosol. Arginine decarboxylase (EC 4.1.1.19), encoded by adiA. Rhea 17641, 17642; KEGG R00566; MetaNetX MNXR95940.
- Agmatine + H2O => Putrescine + Urea in the cytosol. Agmatinase (EC 3.5.3.11), encoded by speB. Rhea 13929, 13931; KEGG R01157; MetaNetX MNXR95554.
- L-Arginine + Succinyl-CoA => CoA + H+ + N2-Succinyl-L-arginine in the cytosol. Arginine succinyltransferase (EC 2.3.1.109), encoded by SSON_1410. Rhea 15185, 15187; KEGG R00832; MetaNetX MNXR96115.
- 2 H2O + 2 H+ + N2-Succinyl-L-arginine => CO2 + 2 Ammonium + N2-Succinyl-L-ornithine in the cytosol. Succinylarginine dihydrolase (EC 3.5.3.23), encoded by SSON_1412. Rhea 19534, 19535; KEGG R04189; MetaNetX MNXR104239.
- S-Adenosyl-L-methionine + H+ => S-Adenosylmethioninamine + CO2 in the cytosol. Adenosylmethionine decarboxylase (EC 4.1.1.50), encoded by speD. Rhea 15982, 15983; KEGG R00178; MetaNetX MNXR95455.
- 1,5-Diaminopentane + S-Adenosylmethioninamine => 5-Methylthioadenosine + H+ + N-3-aminopropyl-1,5-diaminopentane in the cytosol. Aminopropylcadaverine synthase (EC 2.5.1.16), encoded by speE. Rhea 33387, 33389; KEGG R08359; MetaNetX MNXR95867.
- L-Arginine + H+ => Agmatine + CO2 in the periplasm. Arginine decarboxylase (EC 4.1.1.19), encoded by speA. Rhea 17641, 17642; KEGG R00566; MetaNetX MNXR95940.
- H2O + L-Prolinylglycine => Glycine + L-Proline in the cytosol. Aminopeptidase (pro-gly), encoded by pepA or pepD or pepB or pepN. Rhea 28802, 28799; MetaNetX MNXR95829.
- 2 ATP + L-Glutamine + H2O + Bicarbonate => 2 ADP + Carbamoyl phosphate + L-Glutamate + 2 H+ + Phosphate in the cytosol. Carbamoyl-phosphate synthase (glutamine-hydrolysing) (EC 6.3.5.5), encoded by carA and carB. Rhea 18635, 18633; KEGG R00575; MetaNetX MNXR96485.

Genes: gabT, puuE, SSON_1693, argB, argA, argE, cstC, argD, speB, argC, speD, adiA, speA, argH, argG, pepA, pepD, pepB, pepN, speE, SSON_1410, carA, carB, proA, proB, gsp, yihU, pfs, speC, putA, proC, argI, ygjG, SSON_1412, ydjS, astD, SSON_1603, gabD, tyrB